C1y-C4a:N1x-*:C1y+O1a-C1c+O4a; N1x-N1a:C1y-*:C7x-C7a
KEGG reaction class RC02271 (atom-type changes at the reaction centre, the different atoms and the matched atoms)

Substrate-product pairs:
* 3-Carbamoyl-2-phenylpropionaldehyde / 4-Hydroxy-5-phenyltetrahydro-1,3-oxazin-2-one

Reactions:
* 3-Carbamoyl-2-phenylpropionaldehyde <=> 4-Hydroxy-5-phenyltetrahydro-1,3-oxazin-2-one (R08309)
